One subsystem of Casini2022 - Methanothermobacter marburgensis Marburg (BioModels MODEL2211290003), a genome-scale metabolic model of Methanothermobacter marburgensis str. Marburg: 8 reactions and 6 genes.

- 2 D-Glyceraldehyde 3-phosphate, Glyceraldehyde 3-phosphate <=> 2-Furaldehyde phosphate, 4-HFC-P, (5-Formylfuran-3-yl)methyl phosphate + Phosphate + 2 water in the cytosol. MfnB: 2-furaldehyde phosphate synthase (EC 4.2.3.153), encoded by ISG34_02940.
- 2-Furaldehyde phosphate, 4-HFC-P, (5-Formylfuran-3-yl)methyl phosphate + L-Alanine <=> Pyruvate + F1-P, [5-(aminomethyl)furan-3-yl]methyl phosphate in the cytosol. MfnC: 2-furaldehyde phosphate aminotransferase (EC 2.6.1.108), encoded by ISG34_02300.
- F1-P, [5-(aminomethyl)furan-3-yl]methyl phosphate + ATP + Intracellular proton, H+_c => ADP + F1-PP, [5-(aminomethyl)furan-3-yl]methyl diphosphate, 5-(aminomethyl)-3-furanmethanol-pyrophosphate in the cytosol. MfnE: [5-(aminomethyl)furan-3-yl]methyl phosphate kinase (EC 2.7.4.31), encoded by ISG34_01365.
- gamma-Glutamyltyramine + F1-PP, [5-(aminomethyl)furan-3-yl]methyl diphosphate, 5-(aminomethyl)-3-furanmethanol-pyrophosphate <=> Diphosphate + APMF-Glu, (4-{4-[2-(?-L-glutamylamino)ethyl]phenoxymethyl}furan-2-yl)methanamine + Intracellular proton, H+_c in the cytosol. MfnF: (4-{4-[2-(gamma-L-glutamylamino)ethyl]phenoxymethyl}furan-2-yl)methanamine synthase (EC 2.5.1.131), encoded by ISG34_06055.
- APMF-Glu, (4-{4-[2-(?-L-glutamylamino)ethyl]phenoxymethyl}furan-2-yl)methanamine + 1,3,4,6-hexanetetracarboxylic acid, 1,3,4,6-tetracarboxyhexane, HTCA, + L-Glutamate <=> Methanofuran A + 2 water in the cytosol. Addition of HTCA and glutamate, no gene assigned.
- L-Tyrosine + Intracellular proton, H+_c => Tyramine + carbon dioxide in the cytosol. MfnA: l-Tyrosine decarboxylase (EC 4.1.1.25), encoded by ISG34_07405.
- Tyramine + ATP + L-Glutamate => ADP + Phosphate + gamma-Glutamyltyramine + Intracellular proton, H+_c in the cytosol. MfnD: Tyramine--L-glutamate ligase (EC 6.3.4.24), encoded by ISG34_06060.
- 2-Oxoglutarate + 2 Acetyl-CoA + carbon dioxide + 4 Intracellular proton, H+_c + 3 reduced ferredoxin <=> 1,3,4,6-hexanetetracarboxylic acid, 1,3,4,6-tetracarboxyhexane, HTCA, + 2 Coenzyme A, CoA-SH + 3 oxidized ferredoxin + water in the cytosol. HTCA formation, no gene assigned.

Genes: ISG34_07405, ISG34_06060, ISG34_02940, ISG34_02300, ISG34_01365, ISG34_06055

Subsystem: Methanogenesis: Methanofuran